Text mining of the figure suggests these Homo sapiens genes: C8A, C8B, C8G, TNFRSF10B, C6, C7, C9, CA4, C5

Caption: Activated cytotoxic lymphocytes (NK cells and CTL) express perforin and granzymes, and induce membranolysis of cells within the synovium (including synoviocytes and infiltrating myelomonocytic cells). Activation of the classical or alternate pathway of complement can induce the formation of the membrane attack complex (MAC), and complement-mediated membranolysis. In both cases, membranolysis induces calcium flux, with a spike in cytoplasmic calcium concentrations towards the millimolar range. This activates PAD4 enzymatic function, and generation of citrullinated autoantigens, which after uptake and processing by antigen-presenting cells, can further feed the afferent arm of the immune response. It is proposed that the effector arm of this response induces more membranolysis, further feeding the cycle.
Paper: Autoantigens as partners in initiation and propagation of autoimmune rheumatic diseases. Antony Rosen, et al. Annu Rev Immunol. 2016 May 20;34:395-420. PMC6547816, F3
Pathway figure: Autoantigens as partners in initiation and propagation of autoimmune rheumatic diseases
